Data on one enzyme class from the literature (BRENDA)
Reaction: nucleoside triphosphate + alpha-D-aldose 1-phosphate = diphosphate + NDP-hexose

Natural substrates and products:
- ADPmannose + diphosphate -> ATP + D-mannose 1-phosphate (the enzyme catalyzes the pyrophosphorolysis of the following nucleoside diphosphate hexoses in decreasing order of activity: GDPglucose, GDPmannose, IDPmannose, IDPglucose, ADPmannose, UDPglucose and UDPmannose); Bos taurus [Hansen 1966]
- GDP-glucose + diphosphate <=> GTP + D-glucose 1-phosphate (best substrate); Bos taurus [Verachtert 1966]
- GDP-glucose + diphosphate <=> GTP + D-glucose 1-phosphate (the enzyme catalyzes the pyrophosphorolysis of the following nucleoside diphosphate hexoses in decreasing order of activity: GDPglucose, GDPmannose, IDPmannose, IDPglucose, ADPmannose, UDPglucose and UDPmannose); Bos taurus [Hansen 1966]
- GDPmannose + diphosphate -> GTP + D-mannose 1-phosphate (reaction at about half the rate of GDPglucose); Rattus norvegicus [Verachtert 1966]
- GDPmannose + diphosphate -> GTP + D-mannose 1-phosphate (the enzyme catalyzes the pyrophosphorolysis of the following nucleoside diphosphate hexoses in decreasing order of activity: GDPglucose, GDPmannose, IDPmannose, IDPglucose, ADPmannose, UDPglucose and UDPmannose); Bos taurus [Hansen 1966]
- GDPmannose + diphosphate <=> GTP + D-mannose 1-phosphate; Bos taurus [Verachtert 1966]
- IDP-glucose + diphosphate -> ITP + D-glucose 1-phosphate (the enzyme catalyzes the pyrophosphorolysis of the following nucleoside diphosphate hexoses in decreasing order of activity: GDPglucose, GDPmannose, IDPmannose, IDPglucose, ADPmannose, UDPglucose and UDPmannose); Bos taurus [Hansen 1966]
- IDP-glucose + diphosphate <=> ITP + D-glucose 1-phosphate (reaction at 21% the rate of GDPglucose); Bos taurus [Verachtert 1966]
- IDPmannose + diphosphate -> ITP + D-mannose 1-phosphate (reaction at 7% the rate of GDPglucose); Rattus norvegicus [Verachtert 1966]
- IDPmannose + diphosphate <=> ITP + D-mannose 1-phosphate; Bos taurus [Verachtert 1966]
- IDPmannose + diphosphate <=> ITP + D-mannose 1-phosphate (the enzyme catalyzes the pyrophosphorolysis of the following nucleoside diphosphate hexoses in decreasing order of activity: GDPglucose, GDPmannose, IDPmannose, IDPglucose, ADPmannose, UDPglucose and UDPmannose); Bos taurus [Hansen 1966]
- UDPglucose + diphosphate -> UTP + D-glucose 1-phosphate (the enzyme catalyzes the pyrophosphorolysis of the following nucleoside diphosphate hexoses in decreasing order of activity: GDPglucose, GDPmannose, IDPmannose, IDPglucose, ADPmannose, UDPglucose and UDPmannose); Bos taurus [Hansen 1966]
- UDPmannose + diphosphate -> UTP + D-mannose 1-phosphate (the enzyme catalyzes the pyrophosphorolysis of the following nucleoside diphosphate hexoses in decreasing order of activity: GDPglucose, GDPmannose, IDPmannose, IDPglucose, ADPmannose, UDPglucose and UDPmannose); Bos taurus [Hansen 1966]

Metals and ions:
- Co2+ (metal requirement can be met by Co2+); Bos taurus [Verachtert 1966]
- Mg2+ (required); Bos taurus [Hansen 1966]
- Mg2+ (requirement, maximal activity at about 5 mM, maximal activity at about twice the diphosphate-concentration); Bos taurus [Verachtert 1966]
- Mn2+ (metal requirement can be partially met by Mn2+); Bos taurus [Hansen 1966]

Inhibitors (-):
- D-mannose 1-phosphate; Bos taurus [Hansen 1966]
- D-mannose 1-phosphate (strong); Bos taurus [Verachtert 1966]
- GDPmannose; Bos taurus [Hansen 1966]
- GDPmannose (strong); Bos taurus [Verachtert 1966]
- Zn2+ (inhibits when added with Mg2+, Mn2+ or Co2+); Bos taurus [Hansen 1966]

Ki:
- 0.00017 mM for GDP-mannose; Bos taurus [Hansen 1966]
- 0.00017 mM for GDP-mannose (pH 7.8, 25°C); Bos taurus [Verachtert 1966]
- 0.047 mM for D-mannose 1-phosphate; Bos taurus [Hansen 1966]
- 0.047 mM for D-mannose 1-phosphate (pH 7.8, 25°C); Bos taurus [Verachtert 1966]

KM:
- 0.0001 mM for GDPmannose; Bos taurus [Hansen 1966]
- 0.0001 mM for GDPmannose (pH 7.8, 25°C); Bos taurus [Verachtert 1966]
- 0.082 mM for diphosphate; Bos taurus [Hansen 1966]
- 0.082 mM for diphosphate (pH 7.8, 25°C); Bos taurus [Verachtert 1966]
- 0.62 mM for GDPglucose (pH 7.8, 25°C); Bos taurus [Verachtert 1966]
- 2.6 mM for D-glucose 1-phosphate; Bos taurus [Hansen 1966]
- 2.6 mM for D-glucose 1-phosphate (pH 7.8, 25°C); Bos taurus [Verachtert 1966]
- 2.6 mM for GTP; Bos taurus [Hansen 1966]
- 2.6 mM for GTP (pH 7.8, 25°C); Bos taurus [Verachtert 1966]

Specific activity:
- 0.38 µmol/min/mg; Bos taurus [Verachtert 1966, Hansen 1966]

Localisation:
- cytoplasm; Rattus norvegicus, Bos taurus [Verachtert 1966]

Source tissue:
- brain; Rattus norvegicus [Verachtert 1966]
- kidney; Rattus norvegicus [Verachtert 1966]
- liver; Rattus norvegicus, Bos taurus [Verachtert 1966, Hansen 1966]
- mammary gland; Rattus norvegicus [Verachtert 1966]
- muscle; Rattus norvegicus [Verachtert 1966]

pH optimum:
- 7.5-8; Bos taurus [Verachtert 1966, Hansen 1966]

pH range:
- 6.5-9 (pH 6.5: about 40% of maximal activity, pH 9.0: about half-maximal activity); Rattus norvegicus, Bos taurus [Verachtert 1966]

pH stability:
- 6-6.5 (t1/2: 60 days at 4°C); Bos taurus [Verachtert 1966]

Thermal stability:
- 50 °C (15% loss of activity after 5 min, 33% loss of activity after 10 min); Bos taurus [Verachtert 1966]
- 55 °C (1 min, 57% loss of activity); Bos taurus [Verachtert 1966]

Storage:
- 4°C, at pH 6-6.5, t1/2: 60 days; Bos taurus [Verachtert 1966]

Enzyme: EC 2.7.7.28: nucleoside-triphosphate-aldose-1-phosphate nucleotidyltransferase.
Class: Transferases > Transferring phosphorus-containing groups > Nucleotidyltransferases
Synonyms: EC 2.7.7.29, GDP hexose pyrophosphorylase, GDPhexose pyrophosphorylase, GTP:alpha-D-hexose-1-phosphate guanylyltransferase, guanosine diphosphohexose pyrophosphorylase, guanylyltransferase, hexose 1-phosphate, hexose 1-phosphate guanylyltransferase, hexose 1-phosphate nucleotidyltransferase, hexose nucleotidylating enzyme, hexose-1-phosphate guanylyltransferase, NDP hexose pyrophosphorylase, NTP:hexose-1-phosphate nucleotidyltransferase, nucleoside diphosphohexose pyrophosphorylase, nucleoside-triphosphate-hexose-1-phosphate nucleotidyltransferase, nucleotidyltransferase, hexose 1-phosphate
BRENDA pathways: d-mannose degradation; degradation of hexoses; glycogen biosynthesis
KEGG pathways: Amino sugar and nucleotide sugar metabolism; Biosynthesis of secondary metabolites; Fructose and mannose metabolism; Galactose metabolism; Glycerolipid metabolism; Pentose and glucuronate interconversions; Starch and sucrose metabolism
MetaCyc pathways: GDP-alpha-D-glucose biosynthesis; GDP-mannose biosynthesis; UDP-alpha-D-glucose biosynthesis; stachyose degradation; sucrose biosynthesis II; sucrose degradation II (sucrose synthase); type I lipoteichoic acid biosynthesis (S. aureus)
Protein:
- Bos taurus, Rattus norvegicus [Verachtert 1966, Hansen 1966]

References:
[Verachtert 1966] Verachtert, H.; Rodriguez, P.; Bass, S.T.; Hansen, R.G. Purification and properties of guanosine diphosphate hexose pyrophosphorylase from mammalian tissues (1966), J. Biol. Chem., 241, 2007-2013.
[Hansen 1966] Hansen, R.G.; Verachtert, H.; Rodriguez, P.; Bass, S.T. GDP-hexose pyrophosphorylase from liver (1966), Methods Enzymol., 8, 269-271.